H2BC10 (histone cluster 1, H2bi)
Signalling relations curated in SPIKE. Organism: Homo sapiens.

Member of: H2B (family)
Interacts with: RAD51B [PMID 14595808]